A KEGG ortholog group

Functional classification
- KEGG Orthology (KO) > Brite Hierarchies > Protein families: genetic information processing > DNA repair and recombination proteins
- Enzymes > 2. Transferases > 2.1  Transferring one-carbon groups > 2.1.1  Methyltransferases > 2.1.1.63  methylated-DNA---[protein]-cysteine S-methyltransferase
- DNA repair and recombination proteins > Prokaryotic type > SSBR (single strand breaks repair) > Direct repair

The ortholog described above: methylated-DNA-[protein]-cysteine S-methyltransferase
KEGG ortholog K13531
Symbol: adaB
EC: 2.1.1.63

Genes in model organisms
- Bacillus subtilis subsp. subtilis 168: adaB

Cross-references
- COG: COG0350
- GO: 0003908

References
- Morohoshi F et al. Bacillus subtilis ada operon encodes two DNA alkyltransferases. Nucleic Acids Res 18:5473-80 (1990) PMID:2120677
